Regulator: HMGCL
Type: protein
Organism: Homo sapiens
Identifier: P35914
Protein name: Hydroxymethylglutaryl-CoA lyase, mitochondrial

Targets:
1. HMGCL up-regulates the quantity of acetoacetic acid (small molecule) by chemical modification. PMID 8617516
2. HMGCL up-regulates the quantity of acetyl-CoA(4-) (small molecule) by chemical modification. PMID 8617516
3. HMGCL down-regulates the quantity of (3S)-3-hydroxy-3-methylglutaryl-CoA (small molecule) by chemical modification. PMID 8617516